Ortholog: nitrogen fixation regulatory protein
KEGG ortholog K23916
Symbol: nifL

Functional classification:
  KEGG Orthology (KO) > Not Included in Pathway or Brite > Unclassified: signaling and cellular processes > Signaling proteins

References:
  Blanco G et al. Sequence and molecular analysis of the nifL gene of Azotobacter vinelandii. Mol Microbiol 9:869-79 (1993) PMID:8231815
